L-2-aminoadipate(1-) (Homo sapiens): relations recorded in Recon X
These relations were computed from reaction records, so a cited paper may support only one of the underlying steps.

L-2-aminoadipate(1-) is produced from 2-oxoadipate(2-) [PMID 8087205, 12126930, 18056995, 18056996]; L-allysine [PMID 2160277, 15865210]; L-glutamate(1-) [PMID 8087205, 12126930, 18056995, 18056996].
L-2-aminoadipate(1-) is used to produce 2-oxoadipate(2-) [PMID 8087205, 12126930, 18056995, 18056996]; L-allysine [PMID 2160277]; L-glutamate(1-) [PMID 8087205, 12126930, 18056995, 18056996].
L-2-aminoadipate(1-) reacts with 2-oxoglutarate(2-) [PMID 8087205, 12126930, 18056995, 18056996].